uncharacterized protein
KEGG ortholog K07073
